Organism: Homo sapiens

Ligands in cell-cell communication lists:
- L-Serine: listed by MEBOCOST; metabolite transporter; PMID 33269112

Receptor: SLC7A10
Protein name: Asc-type amino acid transporter 1